MNXR106043: Resistance-Nodulation-Cell Division (RND)

Reaction: hydrogencarbonate [side 1] + glutathione [side 1] + ursodeoxycholate [side 2] = hydrogencarbonate [side 2] + glutathione [side 2] + ursodeoxycholate [side 1]
Mass and charge balanced. Transport between compartments.
Compounds:
- hydrogencarbonate (MNXM1094693; chebi:17544), CHO3, charge -1, SMILES [H]OC(=O)[O-]
- glutathione (MNXM490899; chebi:57925), C10H16N3O6S, charge -1, SMILES [NH3+][C@@H](CCC(=O)N[C@@H](CS)C(=O)NCC(=O)[O-])C(=O)[O-]
- ursodeoxycholate (MNXM728837; chebi:78604), C24H39O4, charge -1, SMILES C[C@H](CCC(=O)[O-])[C@H]1CC[C@H]2[C@@H]3[C@@H](O)C[C@@H]4C[C@H](O)CC[C@]4(C)[C@H]3CC[C@]12C
EC numbers: 2.A.60.1.14

The same reaction in each source database:
- BiGG r2146 (Resistance-Nodulation-Cell Division (RND)): Reduced glutathione [extracellular] + Bicarbonate [extracellular] + Ursodeoxycholate [cytosol] = Reduced glutathione [cytosol] + Bicarbonate [cytosol] + Ursodeoxycholate [extracellular]
- VMH r2146: Bicarbonate [cytosol] + Reduced glutathione [cytosol] + Ursodiol [extracellular] => Bicarbonate [extracellular] + Reduced glutathione [extracellular] + Ursodiol [cytosol]
